Compound: Propetamphos
KEGG compound C18669

Properties:
  Formula: C10H20NO4PS
  Exact mass: 281.0851
  Mol weight: 281.31

Classification:
  Pesticides > Pesticides > Insecticides > Phosphoramido insecticides

Cross-references:
  CAS: 31218-83-4
  PubChem: 124489343
  ChEBI: 38864
